Candidate Homo sapiens genes, from OCR of the figure and alias matching: TNFSF11, TLR4, CSF1, CCL3, MYD88

Caption: Graphical representation showing the effect of methionine on osteoclast development. Methionine inhibits the propensity of blood mononuclear cells to develop into functional osteoclasts in osteoporotic animals by down-regulation of the TLR4/MyD88/NF-κB signalling pathway.
Paper: Methionine down-regulates TLR4/MyD88/NF-κB signalling in osteoclast precursors to reduce bone loss during osteoporosis. V Vijayan, et al. Br J Pharmacol. 2014 Jan;171(1):107-121. PMC3874700, F16
Pathway figure: Graphical representation showing the effect of methionine on osteoclast development
